# Zuclopenthixol
KEGG drug group DG00896

## Class
  Neuropsychiatric agent
  DG01478  Dopamine antagonist
  Metabolizing enzyme substrate
  DG01644  CYP2D6 substrate

## Members
  D03556  Zuclopenthixol (INN)
  D08691  Zuclopenthixol acetate
  D08692  Zuclopenthixol decanoate
  D08693  Zuclopenthixol dihydrochloride

## Comment
  ATC code: N05AF05
